Desmethyldescarbamoylnovobiocin (cpd09218) in ModelSEED biochemistry

formula C29H32NO10, charge -1, mass 554.0; SMILES CC(C)=CCc1cc(C(=O)Nc2c([O-])c3ccc(O[C@@H]4OC(C)(C)[C@H](O)[C@@H](O)[C@H]4O)c(C)c3oc2=O)ccc1O; InChIKey ZCIRPBAEIIAERP-ZJTSJXPUSA-M

Synonyms: 3-{[4-hydroxy-3-(3-methylbut-2-en-1-yl)benzoyl]amino}-8-methyl-2-oxo-7-{[(2R,3R,4R,5R)-3,4,5-trihydroxy-6,6-dimethyltetrahydro-2H-pyran-2-yl]oxy}-2H-chromen-4-olate; N-{7-[(6-deoxy-5-methyl-?-D-gulopyranosyl)oxy]-4-hydroxy-8-methyl-2-oxo-2H-chromen-3-yl}-4-hydroxy-3-(3-methylbut-2-en-1-yl)benzamide; demethyldecarbamoyl novobiocin; demethyldecarbamoylnovobiocin(1-)

KEGG C12475; MetaCyc CPD-15420; ChEBI 73957

Formed in:
- Novobiocic acid + dTDP-5-dimethyl-L-lyxose => H+ + dTDP + Desmethyldescarbamoylnovobiocin (rxn04586, EC 2.4.1.302)
Consumed in:
- S-Adenosyl-L-methionine + Desmethyldescarbamoylnovobiocin <=> S-Adenosyl-homocysteine + H+ + Descarbamoylnovobiocin (rxn04587, EC 2.1.1.285)